SRL4 (SGD:S000005954)
Organism: Saccharomyces cerevisiae S288C
Type: Gene Ontology causal activity model

Annotated activities:
- SRL4 has no recorded molecular function [no data found: GO_REF:0000015]
- SRL4 acts in deoxyribonucleoside triphosphate metabolic process [mutant phenotype: PMID 18337697]
Other statements:
- SRL4 (located in mitochondrion) [high throughput direct assay: PMID 24390141]